SOX12
Organism: Homo sapiens
Identifier: O15370
Protein name: Transcription factor SOX-12

Regulation collected from pathway and interaction resources:
- MYC (Myc proto-oncogene protein) activates SOX12 [SPIKE; PMID 17093053]
- AR (Androgen receptor) regulates transcription of SOX12 [HTRIdb; PMID 20610535]
- hsa-miR-423-5p targets the mRNA of SOX12 [miRTarBase; PMID 32021442]
- hsa-miR-489-3p targets the mRNA of SOX12 [miRTarBase; PMID 32592199]

Intercellular roles and location: intracellular